DUS4L protein (gene DUS4L, UniProt A6QPA8, BMDBP02108)

Organism: Bos taurus
Type: enzyme
General function: Translation, ribosomal structure and biogenesis

Associated metabolites
FAD